tetrandrine
Mus musculus, Comparative Toxicogenomics Database, MeSH C009438

Tetrandrine results in increased expression of mRNA:
- Cyp1a1, Foxp3, Il10 (PMID 26640276)

Tetrandrine results in decreased expression of mRNA:
- Il17a, Rorc (PMID 26640276)

Tetrandrine results in decreased activity of protein:
- Abcb1a (PMID 17273824)

Interactions in context:
- AHR protein affects the reaction [tetrandrine results in increased expression of and results in increased activity of CYP1A1 protein] (PMID 26640276)
- AHR protein affects the reaction [tetrandrine results in increased expression of CYP1A1 mRNA] (PMID 26640276)
- Resveratrol inhibits the reaction [[tetrandrine co-treated with COL2A1 protein] results in increased expression of CYP1A1 mRNA] (PMID 26640276)
- Resveratrol inhibits the reaction [[tetrandrine co-treated with COL2A1 protein] results in increased expression of CYP1A1 protein] (PMID 26640276)
- Resveratrol inhibits the reaction [[tetrandrine co-treated with COL2A1 protein] results in increased expression of IL10 protein] (PMID 26640276)
- Resveratrol inhibits the reaction [tetrandrine inhibits the reaction [COL2A1 protein results in increased expression of IL17A protein]] (PMID 26640276)
- Resveratrol inhibits the reaction [tetrandrine inhibits the reaction [COL2A1 protein results in increased expression of TNF protein]] (PMID 26640276)
- [tetrandrine co-treated with COL2A1 protein] results in increased expression of CYP1A1 mRNA (PMID 26640276)
- [tetrandrine co-treated with COL2A1 protein] results in increased expression of CYP1A1 protein (PMID 26640276)
- [tetrandrine co-treated with COL2A1 protein] results in increased expression of FOXP3 mRNA (PMID 26640276)
- [tetrandrine co-treated with COL2A1 protein] results in increased expression of IL10 protein (PMID 26640276)
- tetrandrine inhibits the reaction [COL2A1 protein results in increased expression of IFNG protein] (PMID 26640276)
- tetrandrine inhibits the reaction [COL2A1 protein results in increased expression of IL17A protein] (PMID 26640276)
- tetrandrine inhibits the reaction [COL2A1 protein results in increased expression of IL1B protein] (PMID 26640276)
- tetrandrine inhibits the reaction [COL2A1 protein results in increased expression of IL6 protein] (PMID 26640276)
- tetrandrine inhibits the reaction [COL2A1 protein results in increased expression of RORC mRNA] (PMID 26640276)
- tetrandrine inhibits the reaction [COL2A1 protein results in increased expression of TNF protein] (PMID 26640276)
- Dactinomycin inhibits the reaction [tetrandrine results in increased expression of CYP1A1 mRNA] (PMID 26640276)
- Dactinomycin inhibits the reaction [tetrandrine results in increased expression of CYP1A1 protein] (PMID 26640276)
- tetrandrine results in increased expression of and results in increased activity of CYP1A1 protein (PMID 26640276)
- alpha-naphthoflavone inhibits the reaction [tetrandrine results in increased expression of FOXP3 mRNA] (PMID 26640276)
- Resveratrol inhibits the reaction [tetrandrine results in increased expression of FOXP3 mRNA] (PMID 26640276)
- alpha-naphthoflavone inhibits the reaction [tetrandrine results in increased expression of IL10 mRNA] (PMID 26640276)
- Resveratrol inhibits the reaction [tetrandrine results in increased expression of IL10 mRNA] (PMID 26640276)

Effects on cell and tissue processes:
- tetrandrine inhibits the reaction [INS protein results in increased establishment of protein localization to plasma membrane], in 3T3-L1 Cells (PMID 30591588)
- tetrandrine inhibits the reaction [[INS protein results in increased establishment of protein localization to plasma membrane] which affects the localization of SLC2A4 protein], in 3T3-L1 Cells (PMID 30591588)
- tetrandrine results in increased T cell differentiation, in T-Lymphocytes (PMID 26640276)
